(R)-pantothenate biosynthesis in Salmonella paratyphi C (strain RKS4594)

Class: Cofactor biosynthesis

Sub-pathway: (R)-pantoate from 3-methyl-2-oxobutanoate
Step 1 of 2: 3-methyl-2-oxobutanoate hydroxymethyltransferase, gene panB (SPC_0196), UniProt C0Q5P4, EC 2.1.2.11
  (6R)-5,10-methylene-5,6,7,8-tetrahydrofolate + 3-methyl-2-oxobutanoate + H2O = 2-dehydropantoate + (6S)-5,6,7,8-tetrahydrofolate [RHEA:11824]
  Cofactors: Mg(2+)
  Location: Cytoplasm
  Function: Catalyzes the reversible reaction in which hydroxymethyl group from 5,10-methylenetetrahydrofolate is transferred onto alpha-ketoisovalerate to form ketopantoate.
  Evidence for the pathway: by sequence model

Sub-pathway: beta-alanine from L-aspartate
Step 1 of 1: Aspartate 1-decarboxylase, gene panD (SPC_0194), UniProt C0Q5P2, EC 4.1.1.11
  L-aspartate + H(+) = beta-alanine + CO2 [RHEA:19497]
  Cofactors: pyruvate
  Location: Cytoplasm
  Evidence for the pathway: by sequence model

Sub-pathway: (R)-pantothenate from (R)-pantoate and beta-alanine
Step 1 of 1: Pantothenate synthetase, gene panC (SPC_0195), UniProt C0Q5P3, EC 6.3.2.1
  (R)-pantoate + beta-alanine + ATP = (R)-pantothenate + AMP + diphosphate + H(+) [RHEA:10912]
  Location: Cytoplasm
  Function: Catalyzes the condensation of pantoate with beta-alanine in an ATP-dependent reaction via a pantoyl-adenylate intermediate.
  Evidence for the pathway: by sequence model
